RHEA:26164: echinenone + AH2 + O2 = 4'-hydroxyechinenone + A + H2O

Participants:
- echinenone: CHEBI:4746; formula C40H54O, charge 0; SMILES CC1=C(/C=C/C(C)=C/C=C/C(C)=C/C=C/C=C(C)/C=C/C=C(C)/C=C/C2=C(C)C(=O)CCC2(C)C)C(C)(C)CCC1
- AH2 [hydrogen donor]: CHEBI:17499; formula H2R, charge 0; SMILES [H]*[H]
- O2 [dioxygen]: CHEBI:15379; formula O2, charge 0; SMILES O=O
- 4'-hydroxyechinenone: CHEBI:140610; formula C40H54O2, charge 0; SMILES CC1=C(/C=C/C(C)=C/C=C/C(C)=C/C=C/C=C(C)/C=C/C=C(C)/C=C/C2=C(C)C(O)CCC2(C)C)C(C)(C)CCC1=O
- A [hydrogen acceptor]: CHEBI:13193; formula R, charge 0; SMILES *
- H2O [water]: CHEBI:15377; formula H2O, charge 0; SMILES O
Reaction SMILES (left to right): CC1=C(/C=C/C(C)=C/C=C/C(C)=C/C=C/C=C(C)/C=C/C=C(C)/C=C/C2=C(C)C(=O)CCC2(C)C)C(C)(C)CCC1.[H]*[H].O=O>>CC1=C(/C=C/C(C)=C/C=C/C(C)=C/C=C/C=C(C)/C=C/C=C(C)/C=C/C2=C(C)C(O)CCC2(C)C)C(C)(C)CCC1=O.*.[H]O[H]
Status: approved, chemically balanced.
Cross-references: MetaCyc RXN-18964
Comment: RHEA:26164 part of RHEA:55664

Literature: PMID:15659105
